MNXR130738: reaction in the MetaNetX namespace

Reaction: coumarin 120 + t-Butyloxycarbonyl-Gln-Ala-Arg = t-Butyloxycarbonyl-Gln-Ala-Arg-4-methylcoumarin-7-ylamide + H2O
Not balanced or not checked.
Compounds:
- coumarin 120 (MNXM16857; chebi:51771), C10H9NO2, charge 0, SMILES CC1=CC(=O)OC2=CC(N)=CC=C12
- t-Butyloxycarbonyl-Gln-Ala-Arg (MNXM169193; sabiorkM:26885)
- t-Butyloxycarbonyl-Gln-Ala-Arg-4-methylcoumarin-7-ylamide (MNXM169194; sabiorkM:26886)
- H2O (WATER; mnx:WATER), H2O, charge 0, SMILES [H]O[H]
EC numbers: 3.4.21

The same reaction in each source database:
- SABIO-RK 11724: H2O + t-Butyloxycarbonyl-Gln-Ala-Arg-4-methylcoumarin-7-ylamide = NH2Mec + t-Butyloxycarbonyl-Gln-Ala-Arg
